Metabolic model for 4T1 and 67NR cells
Metabolic Plasticity of Metastatic Breast Cancer Cells: Adaptation to Changes in the Microenvironment. Rui V. Simões, et al. Neoplasia. 2015 Aug;17(8):671-684. PMC4674487, F4

Metabolic model for 4T1 and 67NR cells. (A) Extracellular 1-13C-Glc (carbons C1-6 shown as spheres; 13C-labeled carbon in black) in the medium is taken up by the cells via GLUT transporters. Glucose is then metabolized through the glycolytic pathway, labeling 50% of the de novo pools of myo-inositol (C2, C4), DHAP (C1), and glycerol-3-phosphate (C1), which could be detected in the cell perfusion system experiments (). Pyruvate (C3 labeling) can be further metabolized in the cytosol to lactate (C3 labeling), regenerating the NAD+ consumed during glycolysis, or to alanine (C3 labeling) by transamination of glutamate with pyruvate. Alternatively, pyruvate can be channeled to the mitochondria and converted to acetyl-CoA (C2 labeling) via pyruvate dehydrogenase (PDH). Acetyl-CoA enters the TCA cycle and condenses with OAA (initial unlabeled pool) to produce citrate, which then transfers its label to α-ketoglutarate (C4). The exchange between α-ketoglutarate (fast turnover) and glutamate (C4 labeling) makes the latter a marker of TCA cycle activity. The C4 label of α-ketoglutarate is then transferred to succinate C2 (or C3; not distinguishable) and then to OAA C2 (C3). Because succinate C2 (C3) accumulates in 67NR cells, it is likely that their TCA cycle is restricted at the level of SDH, leading to lower flux to OAA (green arrows; higher flux expected in 4T1 cells, displayed by red arrows). After this first turn of the TCA cycle, a significant part of the intermediates has been removed for biosynthetic purposes; the remaining OAA can be used for the second turn — reactions indicated by the dotted gray arrows and the resulting molecules by the gray spheres (13C label, gray; unlabeled, white). In this case, the resulting labeling pattern of glutamate is more complex and generates an additional 1:1 pool of C2 and C3 labeling (highlighted by short gray arrows). (B) Besides PDH, an alternative way for pyruvate to enter the TCA cycle is through pyruvate carboxylase (PC). This anaplerotic pathway becomes more important when glutamine is not sufficiently available to cells or they cannot use it to regenerate OAA. In this case, the first turn of the TCA cycle will generate a 1:1 labeling of glutamate in positions C4 and C2 (indicated by short gray arrows).
